microRNA: mmu-miR-449a-5p
Species: Mus musculus
Database: miRTarBase
Content: experimentally tested microRNA to target interactions; genes are those of the organism named

Repressed targets with strong evidence (7):
- Bcl2 (B cell leukemia/lymphoma 2): Luciferase reporter assay (site aaucagcuauuuacugccaa, aaucaguuauuugugacggaa); Luciferase reporter assay, Western blot (site ACUGCC); PMID 22570483, 27351886
- Ccnd1 (cyclin D1): Luciferase reporter assay (site guuuuacaaugucagacugccau); PMID 22570483
- E2f2 (E2F transcription factor 2): Luciferase reporter assay (site uucagggaaagggcucacugccu, uucagggaaagggcugugacggu); PMID 22570483
- E2f3 (E2F transcription factor 3): Luciferase reporter assay (site cauuuguaaacacugcca, cauuuguaaagugacgga); PMID 22570483
- Lef1 (lymphoid enhancer binding factor 1): qRT-PCR, Western blot; PMID 27421576
- Myc (Myc proto-oncogene, bHLH transcription factor): Luciferase reporter assay (site uucagccauaauuuuaacugccu, uucagccauaauuuuaugacggu); PMID 22570483
- Tubb4b (tubulin, beta 4B class IVB): Luciferase reporter assay, RNA-seq, qRT-PCR; PMID 34039711

Weak evidence from HITS-CLIP, PMID 19536157 (1):
Prex2

Weak evidence from HITS-CLIP, PMID 21258322 (27):
Ankrd28 B3glct Bloc1s3 Cd93 Cenpl Cercam Cnnm3 Ctsa Dusp11 Epb42 Mapre1 Mbd4 Phc3 Pin1 Rab11b Rheb Sco1 Sema4b Sgk3 Siral2 Slc35e2 Smco1 Trim36 Trmt10a Wipf2
Zfp317 Zfp446

Weak evidence from HITS-CLIP, PMID 23142080 (10):
Cemip, Fyco1, Med22, Rgs17, Shisa7, St6galnac3, Tbc1d2, Ubp1, Vps9d1, Ywhag

Weak evidence from HITS-CLIP, PMID 25083871 (2):
Dnase2a Mrm3
